bms1 (ZFIN:ZDB-GENE-060720-2)
Organism: Danio rerio
Type: Gene Ontology causal activity model

Annotated activities:
- bms1 acts causally upstream of or within pancreas development [mutant phenotype: PMID 23021545]
- bms1 acts causally upstream of or within rRNA processing [mutant phenotype: PMID 23021545]
- bms1 acts causally upstream of or within liver development [mutant phenotype: PMID 23021545]
- bms1 has protein binding; input rcl1 [physical interaction: PMID 27474224]
Other statements:
- bms1 (located in nucleolus) [direct assay: PMID 27474224]